EIF2S2
Type: protein
Organism: Homo sapiens
Identifier: P20042
Protein name: Eukaryotic translation initiation factor 2 subunit 2

Curated causal relations that act on it:
EIF4G2 (Eukaryotic translation initiation factor 4 gamma 2) up-regulates the activity of EIF2S2 by binding.
  Evidence (PMID 29530922; Homo sapiens, HEK-293 cell): Unlike eIF4GI/II, DAP5 binds eIF2β, a subunit of the eIF2 complex that delivers methionyl-tRNA to ribosomes.

EIF2B1 (Translation initiation factor eIF2B subunit alpha) up-regulates the activity of EIF2S2 as a guanine nucleotide exchange factor.
  Evidence (PMID 15054402; Homo sapiens): EIF2B converts the protein synthesis initiation factor 2 (eIF2) from an inactive GDP-bound form to an active eIF2-GTP complex owing to its guanine nucleotide exchange factor (GEF) activity.

EIF2B2 (Translation initiation factor eIF2B subunit beta) up-regulates the activity of EIF2S2 as a guanine nucleotide exchange factor.
  Evidence (PMID 15054402; Homo sapiens): EIF2B converts the protein synthesis initiation factor 2 (eIF2) from an inactive GDP-bound form to an active eIF2-GTP complex owing to its guanine nucleotide exchange factor (GEF) activity.

EIF2B3 (Translation initiation factor eIF2B subunit gamma) up-regulates the activity of EIF2S2 as a guanine nucleotide exchange factor.
  Evidence (PMID 15054402; Homo sapiens): EIF2B converts the protein synthesis initiation factor 2 (eIF2) from an inactive GDP-bound form to an active eIF2-GTP complex owing to its guanine nucleotide exchange factor (GEF) activity.

EIF2B4 (Translation initiation factor eIF2B subunit delta) up-regulates the activity of EIF2S2 as a guanine nucleotide exchange factor.
  Evidence (PMID 15054402; Homo sapiens): EIF2B converts the protein synthesis initiation factor 2 (eIF2) from an inactive GDP-bound form to an active eIF2-GTP complex owing to its guanine nucleotide exchange factor (GEF) activity.

EIF2B5 (Translation initiation factor eIF2B subunit epsilon) up-regulates the activity of EIF2S2 as a guanine nucleotide exchange factor.
  Evidence (PMID 15054402; Homo sapiens): EIF2B converts the protein synthesis initiation factor 2 (eIF2) from an inactive GDP-bound form to an active eIF2-GTP complex owing to its guanine nucleotide exchange factor (GEF) activity.

CSNK2A1 (Casein kinase II subunit alpha) up-regulates EIF2S2 by phosphorylation at Ser2 (sGDEMIFD), Ser67 (DTRKKDAsDDLDDLN).
  Evidence (PMID 16225457; Homo sapiens, HeLa cell): The n-terminal domain of the human eif2beta subunit and the ck2 phosphorylation sites are required for its function. These results suggest that ser2 and ser67 contribute to the important role of the n-terminal region of eif2beta for its function in mammals.